Widely Targeted Metabolomics Analysis Reveals the Differences of Nonvolatile Compounds in Oolong Tea in Different Production Areas
Widely Targeted Metabolomics Analysis Reveals the Differences of Nonvolatile Compounds in Oolong Tea in Different Production Areas. Zhihui Wang, et al. Foods. 2022 Apr;11(7):1057. PMC8998066, F4

Distribution of differential flavonoid substances in the flavonoid metabolism pathway of Oolong tea from different producing areas. GD, Guangdong, China; MB, Northern Fujian, China; MN, Southern Fujian, China; MM, Myanmar; LK, Sri Lanka; JP, Japan. Red indicates high content and blue indicates low content. The metabolic pathway of flavonoids comes from the literature [].
